A model for the Q Tyr-28-mediated csfB regulatory pathway
A Membrane-Embedded Amino Acid Couples the SpoIIQ Channel Protein to Anti-Sigma Factor Transcriptional Repression during Bacillus subtilis Sporulation. Kelly A. Flanagan, et al. J Bacteriol. 2016 May 1;198(9):1451-1463. PMC4836239, F7

A model for the Q Tyr-28-mediated csfB regulatory pathway. After asymmetric division and during engulfment (early, left), transcription of the csfB gene is activated by σF in the forespore. In turn, the produced CsfB protein acts as an inhibitor of σG, helping to prevent its premature activation. After the completion of forespore engulfment (late, right), the transcription of csfB by σG is prevented by a conserved csfB promoter element, which we propose is a binding site for a repressor protein (Rep). The cessation of csfB transcription limits CsfB production to promote maximal σG activation. A highly conserved tyrosine (Tyr-28; Y) in the TMD of Q (whose gene is also activated by σF [not shown]) is also required for the inhibition of σG-dependent csfB transcription. Q is known to assemble into a channel apparatus with the mother cell proteins AA-AH (A-H) and to form a direct interaction with AH (H). This channel is generally required for gene expression at late times in the forespore, including that directed by σG; as such, it has been proposed to serve as a feeding tube through which the mother cell provides nutrients required for macromolecular synthesis (as shown). A separate subpopulation of Q is also known to interact with the SpoIIE phosphatase (IIE), an interaction that we have shown in the current study to be dependent specifically on Q Tyr-28. We propose that this subpopulation of Q, in collaboration with SpoIIE, positively regulates the csfB repressor protein by an unknown mechanism. However, we cannot rule out other scenarios, including the possibility that SpoIIE is not involved and/or that Q interacts with yet another partner via Tyr-28 to effect csfB regulation. Regardless, our data support the conclusion that Q is a bifunctional protein that (i) generally activates σG, through its assembly into the AA-AH·Q channel, and (ii) specifically maximizes the activity of σG, through participation in a gene regulatory circuit that represses expression of the gene encoding the anti-σG factor CsfB.
